Post-Lanosterol Biosynthesis of Cholesterol
Propagation Rate Constants for the Peroxidation of Sterols on the Biosynthetic Pathway to Cholesterol. Connor R. Lamberson, et al. Chem Phys Lipids. ;207(Pt B):51-58. PMC5933445, F1
